NADH dehydrogenase subunit 5 (gene ND5, UniProt C5IX37, BMDBP00318)

Organism: Bos taurus
Type: enzyme
General function: Energy production and conversion
Specific function: Core subunit of the mitochondrial membrane respiratory chain NADH dehydrogenase (Complex I) that is believed to belong to the minimal assembly required for catalysis. Complex I functions in the transfer of electrons from NADH to the respiratory chain. The immediate electron acceptor for the enzyme is believed to be ubiquinone.

Associated metabolites
NAD; Ubiquinol; QH2; NADH; Ubiquinone; Ubiquinol-6